Low molecular weight protein-tyrosine-phosphatase wzb (wzb, b2061, UniProt P0AAB2)

Organism: Escherichia coli K-12 MG1655
EC: 3.1.3.48
Location: Cytoplasmic
General function: Involved in protein tyrosine phosphatase activity
Specific function: Dephosphorylates wzc. Required for the extracellular polysaccharide colanic acid synthesis. Probably involved in the export of colanic acid from the cell to medium

Reactions:
Protein tyrosine phosphate + Water <=> Protein tyrosine + Phosphate
Protein tyrosine phosphate + Water => protein tyrosine + Inorganic phosphate

Metabolites:
Inorganic phosphate; Water

Gene Ontology:
Function: catalytic activity; hydrolase activity; hydrolase activity, acting on ester bonds; phosphatase activity; phosphoprotein phosphatase activity; phosphoric ester hydrolase activity; protein tyrosine phosphatase activity
Process: cellular metabolic process; dephosphorylation; metabolic process; phosphate metabolic process; phosphorus metabolic process; protein amino acid dephosphorylation

References:
PMID 9278503, PMID 16738553, PMID 8759852, PMID 10348860, PMID 11090276